Protein: HNRNPA2B1 (heterogeneous nuclear ribonucleoprotein A2/B1)
Species: Homo sapiens
Database: PhosphoSitePlus regulatory sites
Protein type: RNA splicing; RNA-binding; Spliceosome
UniProt: P22626-2

Modified sites with a known effect (2):
- K174 ubiquitylation: GHNAEVRkALSRQEM | function: protein degradation | process: carcinogenesis, inhibited; cell growth, inhibited | PMID 32826868
- K305 ubiquitylation: PSNYGPMkSGNFGGS | domain HnRNPA1 | function: protein degradation | process: carcinogenesis, inhibited; cell growth, inhibited | PMID 32826868
